Organism: Escherichia coli K-12 MG1655
Source: ECMDB

Proteins
5'-methylthioadenosine/S-adenosylhomocysteine nucleosidase (mtnN, b0159, P0AF12); D-methionine transport system permease protein metI (metI, b0198, P31547); D-methionine-binding lipoprotein metQ (metQ, b0197, P28635); Methionine import ATP-binding protein MetN (metN, b0199, P30750); S-adenosylmethionine decarboxylase proenzyme (speD, b0120, P0A7F6); S-adenosylmethionine synthase (metK, b2942, P0A817); Spermidine N(1)-acetyltransferase (speG, b1584, P0A951); Spermidine synthase (speE, b0121, P09158)

Metabolites
5-Methylthioribose; ADP; Acetyl-CoA; Adenine; Adenosine triphosphate; Carbon dioxide; Coenzyme A; Hydrogen ion; L-Methionine; Magnesium; N8-Acetylspermidine; Phosphate; Putrescine; Pyrophosphate; Pyruvic acid; S-Adenosylmethioninamine; Spermidine; Water

Reactions of these enzymes among the pathway's metabolites
1. L-Methionine + Adenosine triphosphate + Water => Adenosine diphosphate + Phosphate + Hydrogen ion + L-Methionine + ADP; enzyme: D-methionine transport system permease protein metI (metI), D-methionine-binding lipoprotein metQ (metQ), Methionine import ATP-binding protein MetN (metN)
2. L-Methionine + Adenosine triphosphate + Water => Adenosine diphosphate + Pyrophosphate + Hydrogen ion + L-Methionine + ADP; enzyme: D-methionine transport system permease protein metI (metI), D-methionine-binding lipoprotein metQ (metQ), Methionine import ATP-binding protein MetN (metN)
3. L-Methionine + Water + Adenosine triphosphate => Phosphate + Pyrophosphate; enzyme: S-adenosylmethionine synthase (metK)
4. Spermidine + Acetyl-CoA => N8-Acetylspermidine + Coenzyme A + Hydrogen Ion; enzyme: Spermidine N(1)-acetyltransferase (speG)

Pathway: S-adenosyl-L-methionine biosynthesis (PW000837)